gly-L-gly (cpd29692) in ModelSEED biochemistry

formula C7H11N2O5, charge -1

Formed in:
- H2O [inside] + ATP [inside] + gly-L-gly [outside] => ADP [inside] + Phosphate [inside] + H+ [inside] + gly-L-gly [inside] (rxn30272)
- gly-L-gly [inside] <=> gly-L-gly [outside] (rxn30273)
Consumed in:
- H2O + gly-L-gly <=> L-Glutamate + Glycine (rxn30243)